Pathway figure: HIF in regulating Wnt/Beta-catenin signaling pathway and autophagy in pancreatic cancer
Paper: LncRNAs as nodes for the cross-talk between autophagy and Wnt signaling in pancreatic cancer drug resistance. Yuhan Huang, et al. Int J Biol Sci. 2024;20(7). PMC11077374, F7
Automatic matches of the figure's words to Homo sapiens gene names (unchecked): EGLN2, PGAM1, TCF4, BNIP3, CDK8, VMP1, SMAD4

Caption: The role of HIF in regulating Wnt/β-catenin signaling pathway and autophagy in pancreatic cancer. CDK8, BNIP3 and VMP1 are the downstream factors of HIF-1α, which activate autophagy and Wnt/β-catenin signaling. HIF-1α binds to β-catenin and inhibits the transcriptional activity of β-catenin but up-regulates the activity of HIF-1α. As a β-catenin transcriptional chaperone, TCF4 can inhibit EGLN2 to positively regulate aerobic glycolysis, leading to up-regulation of HIF-1α. PGAM1 mainly exists in cytoplasm and cell membrane and interacts with HIF-1α to positively regulate each other, while up-regulated PGAM1 promotes EMT of pancreatic cancer cells by activating Wnt/β-catenin signaling pathway. Different from HIF-1α, the transcriptional activity of HIF-2α is upregulated after binding to β-catenin. HIF-2α could regulate β-catenin and SMAD4 independently in different ways. There is a competitive relationship between the two pathways, and HIF-2α is more inclined to up-regulate β-catenin to activate the classical wnt signaling pathway in the early progression of pancreatic cancer
